tubgcp4 (ZFIN:ZDB-GENE-081022-124)
GO-CAM causal activity model. Organism: Danio rerio.

Annotated activities:
- tubgcp4 acts causally upstream of or within retinal rod cell differentiation [mutant phenotype: PMID 25817018]
- tubgcp4 acts causally upstream of or within retinal cone cell differentiation [mutant phenotype: PMID 25817018]